Fatty acid biosynthesis in Burkholderia mallei (strain NCTC 10229)

Class: Lipid metabolism

Member: Acyl carrier protein, gene acpP (BMA10229_A2805), UniProt A2S9Y5
  Location: Cytoplasm
  Function: Carrier of the growing fatty acid chain in fatty acid biosynthesis.
  Evidence for the pathway: by sequence model
Member: Beta-ketoacyl-[acyl-carrier-protein] synthase III, gene fabH (BMA10229_A2802), UniProt A2S9Y2, EC 2.3.1.180
  malonyl-[ACP] + acetyl-CoA + H(+) = 3-oxobutanoyl-[ACP] + CO2 + CoA [RHEA:12080]
  Location: Cytoplasm
  Evidence for the pathway: by sequence model
Member: Enoyl-[acyl-carrier-protein] reductase [NADH], gene fabV (BMA10229_A0467), UniProt A2S3E6, EC 1.3.1.9
  a 2,3-saturated acyl-[ACP] + NAD(+) = a (2E)-enoyl-[ACP] + NADH + H(+) [RHEA:10240]
  Function: Involved in the final reduction of the elongation cycle of fatty acid synthesis (FAS II). Catalyzes the reduction of a carbon-carbon double bond in an enoyl moiety that is covalently linked to an acyl carrier protein (ACP).
  Evidence for the pathway: by sequence model
